Amyloid-like protein 1 (gene APLP1, UniProt P51693, HMDBP08237, locus 19q13.1); also called APLP, APLP-1, C30

Organism: Homo sapiens
Location: C30:Cytoplasm
General function: Involved in binding
Specific function: The gamma-CTF peptide, C30, is a potent enhancer of neuronal apoptosis
Domains: A4_EXTRA (PF02177), APP_amyloid (PF10515)

Associated metabolites
Copper; Heparin

Gene Ontology
Component: membrane part; integral to membrane; intrinsic to membrane; cell part
Function: binding

References
PMID 15489334, PMID 15057824, PMID 19838169, PMID 9890987, PMID 9428684, PMID 9521588, PMID 7494461, PMID 7929392, PMID 12135352